MNXR187866: reaction in the MetaNetX namespace

Reaction: Acyl-PO4-FAKB (MNXM1101049) + ADP (MNXM40333) = Fatty-Acid-FAKB (MNXM1101077) + ATP (MNXM3)
Not balanced or not checked.
Compounds:
- Acyl-PO4-FAKB (MNXM1101049; seedM:cpd36589)
- ADP (MNXM40333; chebi:456216), C10H12N5O10P2, charge -3, SMILES NC1=NC=NC2=C1N=CN2[C@@H]1O[C@H](COP(=O)([O-])OP(=O)([O-])[O-])[C@@H](O)[C@H]1O
- Fatty-Acid-FAKB (MNXM1101077; seedM:cpd36762)
- ATP (MNXM3; chebi:30616), C10H12N5O13P3, charge -4, SMILES NC1=NC=NC2=C1N=CN2[C@@H]1O[C@H](COP(=O)([O-])OP(=O)([O-])OP(=O)([O-])[O-])[C@@H](O)[C@H]1O

The same reaction in each source database:
- ModelSEED rxn48217: ATP + Fatty-Acid-FAKB = ADP + Acyl-PO4-FAKB
